Kinetic measurements of one enzymatic reaction
Saccharomyces cerevisiae: phosphopyruvate hydratase (EC 4.2.1.11), ENO1 (P00924). Source: A model of yeast glycolysis based on a consistent kinetic characterisation of all its enzymes (PMID 23831062).
  forward direction; rate law Michaelis-Menten; recombinant; pH 6.5, 30 °C; Km(3-Phospho-D-glycerate) 0.000617 ± 6.3e-05 M, kcat 5.07 ± 0.15 s^-1

Reaction: 3-Phospho-D-glycerate <-> Phosphoenolpyruvate + H2O (SABIO-RK)